MNXR144667: mannose-(inositol-P)2-ceramide synthase (ceramide-1, 24C), yeast-specific

Reaction: mannose-(inositol-P)2-ceramide, ceramide-1 (24C), yeast-specific (MNXM12202) + 1,2-Diacylglycerol, yeast-specific (MNXM90149) = 1-Phosphatidyl-myo-inositol (MNXM730340) + mannose-inositol phosphorylceramide, ceramide-1 (24C), yeast-specific (MNXM8858)
Not balanced or not checked.
Compounds:
- mannose-(inositol-P)2-ceramide, ceramide-1 (24C), yeast-specific (MNXM12202; seedM:cpd15253)
- 1,2-Diacylglycerol, yeast-specific (MNXM90149; seedM:cpd15192)
- 1-Phosphatidyl-myo-inositol (MNXM730340; seedM:cpd11822)
- mannose-inositol phosphorylceramide, ceramide-1 (24C), yeast-specific (MNXM8858; seedM:cpd15259)

The same reaction in each source database:
- ModelSEED rxn09593 (mannose-(inositol-P)2-ceramide synthase (ceramide-1, 24C), yeast-specific; MIP2CS124_SC): 0.01 1-Phosphatidyl-myo-inositol + 0.01 mannose-inositol phosphorylceramide, ceramide-1 (24C), yeast-specific = 0.01 1,2-Diacylglycerol, yeast-specific + 0.01 mannose-(inositol-P)2-ceramide, ceramide-1 (24C), yeast-specific
